Caption: Biosynthetic pathway for dehydrothyrsiferol
Paper: Smart Secondary Metabolites in Marine Environments: Exploring the Oxasqualenoid Dehydrothyrsiferol. Francisco Cen-Pacheco, et al. Mar Drugs. 2026 May;24(5). PMC13208329, F2
Pathway figure: Smart Secondary Metabolites in Marine Environments: Exploring the Oxasqualenoid Dehydrothyrsiferol
